# Kainic acid hydrate (JP19)
KEGG drug D02546
Also called: Digenin (TN)

Properties:
Formula: C10H15NO4. H2O
Exact mass: 231.1107
Mol weight: 231.25
Source: Digenea simplex

Efficacy:
Anthelmintic

Pathways of the targets:
Neuroactive ligand-receptor interaction (ko04080)
Glutamatergic synapse (ko04724)

Classification:
Risk category of Japanese OTC drugs > Second-class OTC drugs > Inorganic and organic chemicals > Kainic acid
Drugs listed in the Japanese Pharmacopoeia > Chemicals

Cross-references:
CAS: 487-79-6
PubChem: 17396717
LigandBox: D02546
J-GLOBAL: J9.244D
